Possible Homo sapiens genes, matched automatically to the figure's text: SOX6, WNT1, WNT5A, WNT6, WNT7A, WNT8A, WNT8B, WNT10B, WNT2B, WNT16, WNT2, WNT3, WNT7B, WNT11, WNT9A, WNT9B, WNT4, WNT10A, WNT5B, WNT3A, CTNNB1

Caption: Schematic diagram illustrating possible regulatory roles of miR-19a-3p and miR-376c-3p contributing to proliferation, migration and invasion in HCC. miR-19a-3p or miR-376c-3p activates the Wnt/β-catenin signaling pathway by targeting and inhibiting SOX6 expression, thereby promoting HCC cell proliferation, migration and invasion, and inhibiting apoptosis.
Paper: microRNA-19a-3p and microRNA-376c-3p Promote Hepatocellular Carcinoma Progression Through SOX6-Mediated Wnt/β-Catenin Signaling Pathway. Xinling Cao, et al. Int J Gen Med. 2021;14:89-102. PMC7812052, F7
Pathway figure: Schematic diagram illustrating possible regulatory roles of miR-19a-3p and miR-376c-3p contributing to proliferation, migration and invasion in HCC
